Organism: Saccharophagus degradans (strain 2-40 / ATCC 43961 / DSM 17024)

Member: 3-deoxy-manno-octulosonate cytidylyltransferase, gene kdsB (Sde_2058), UniProt Q21J11, EC 2.7.7.38
  3-deoxy-alpha-D-manno-oct-2-ulosonate + CTP = CMP-3-deoxy-beta-D-manno-octulosonate + diphosphate [RHEA:23448]
  Location: Cytoplasm
  Evidence for the pathway: by sequence model

Pathway: lipopolysaccharide biosynthesis (bacterial outer membrane biogenesis) in Saccharophagus degradans (strain 2-40 / ATCC 43961 / DSM 17024).
